MNXR137651: Fatty acid oxidation (tetradecanoate:ubiquinone)

Reaction: 6 NADH + 7 acetyl-CoA + diphosphate + 6 ubiquinol-8 + 6 H(+) + AMP = 6 ubiquinone-8 + tetradecanoate + ATP + 7 CoA + 6 NAD(+) + 6 H2O
Mass and charge balanced.
Compounds:
- NADH (MNXM10; chebi:57945), C21H27N7O14P2, charge -2, SMILES NC(=O)C1=CN([C@@H]2O[C@H](COP(=O)([O-])OP(=O)([O-])OC[C@H]3O[C@@H](N4C=NC5=C4N=CN=C5N)[C@H](O)[C@@H]3O)[C@@H](O)[C@H]2O)C=CC1
- acetyl-CoA (MNXM1104266; chebi:57288), C23H34N7O17P3S, charge -4, SMILES CC(=O)SCCNC(=O)CCNC(=O)[C@H](O)C(C)(C)COP(=O)([O-])OP(=O)([O-])OC[C@H]1O[C@@H](N2C=NC3=C2N=CN=C3N)[C@H](O)[C@@H]1OP(=O)([O-])[O-]
- diphosphate (MNXM11; chebi:33019), HO7P2, charge -3, SMILES [H]OP(=O)([O-])OP(=O)([O-])[O-]
- ubiquinol-8 (MNXM191; chebi:61682), C49H76O4, charge 0, SMILES COC1=C(O)C(C)=C(C/C=C(\C)CC/C=C(\C)CC/C=C(\C)CC/C=C(\C)CC/C=C(\C)CC/C=C(\C)CC/C=C(\C)CCC=C(C)C)C(O)=C1OC
- H(+) (MNXM1; mnx:PROTON), H, charge 1, SMILES [H+]
- AMP (MNXM728294; chebi:456215), C10H12N5O7P, charge -2, SMILES NC1=NC=NC2=C1N=CN2[C@@H]1O[C@H](COP(=O)([O-])[O-])[C@@H](O)[C@H]1O
- ubiquinone-8 (MNXM1368798; chebi:61683), C49H74O4, charge 0, SMILES COC1=C(OC)C(=O)C(C/C=C(\C)CC/C=C(\C)CC/C=C(\C)CC/C=C(\C)CC/C=C(\C)CC/C=C(\C)CC/C=C(\C)CCC=C(C)C)=C(C)C1=O
- tetradecanoate (MNXM314; chebi:30807), C14H27O2, charge -1, SMILES CCCCCCCCCCCCCC(=O)[O-]
- ATP (MNXM3; chebi:30616), C10H12N5O13P3, charge -4, SMILES NC1=NC=NC2=C1N=CN2[C@@H]1O[C@H](COP(=O)([O-])OP(=O)([O-])OP(=O)([O-])[O-])[C@@H](O)[C@H]1O
- CoA (MNXM727276; chebi:57287), C21H32N7O16P3S, charge -4, SMILES CC(C)(COP(=O)([O-])OP(=O)([O-])OC[C@H]1O[C@@H](N2C=NC3=C2N=CN=C3N)[C@H](O)[C@@H]1OP(=O)([O-])[O-])[C@@H](O)C(=O)NCCC(=O)NCCS
- NAD(+) (MNXM8; chebi:57540), C21H26N7O14P2, charge -1, SMILES NC(=O)C1=CC=C[N+]([C@@H]2O[C@H](COP(=O)([O-])OP(=O)([O-])OC[C@H]3O[C@@H](N4C=NC5=C4N=CN=C5N)[C@H](O)[C@@H]3O)[C@@H](O)[C@H]2O)=C1
- H2O (WATER; mnx:WATER), H2O, charge 0, SMILES [H]O[H]

The same reaction in each source database:
- ModelSEED rxn13697 (Fatty acid oxidation (tetradecanoate:ubiquinone); FAO5): 6 H2O + ATP + 6 NAD + 7 CoA + Myristic acid + 6 Ubiquinone-8 = 6 NADH + PPi + AMP + 7 Acetyl-CoA + 7 H+ + 6 Ubiquinol-8
